Pathway: xylan degradation
Organism: Trichoderma reesei (strain ATCC 56765 / BCRC 32924 / NRRL 11460 / VTT-D-86271 / Rut C-30) (Hypocrea jecorina)

Class: Glycan degradation

Member: Endo-1,4-beta-xylanase 1, gene xyn1, UniProt P36218, EC 3.2.1.8
  Endohydrolysis of (1->4)-beta-D-xylosidic linkages in xylans. PMID:1369024
  Location: Secreted
  Function: Glycoside hydrolase involved in the hydrolysis of xylan, a major plant cell wall hemicellulose made up of 1,4-beta-linked D-xylopyranose residues. Catalyzes the endohydrolysis of the main-chain 1,4-beta-glycosidic bonds connecting the xylose subunits yielding various xylooligosaccharides and xylose (PubMed:1369024, Ref.3). The catalysis proceeds by a double-displacement reaction mechanism with a putative covalent glycosyl-enzyme intermediate, with retention of the anomeric configuration (PubMed:7988708).
  Evidence for the pathway: by sequence model
Member: Endo-1,4-beta-xylanase 2, gene xyn2, UniProt P36217, EC 3.2.1.8
  Endohydrolysis of (1->4)-beta-D-xylosidic linkages in xylans. PMID:1369024
  Location: Secreted
  Function: Glycoside hydrolase involved in the hydrolysis of xylan, a major plant cell wall hemicellulose made up of 1,4-beta-linked D-xylopyranose residues. Catalyzes the endohydrolysis of the main-chain 1,4-beta-glycosidic bonds connecting the xylose subunits yielding various xylooligosaccharides and xylose (PubMed:1369024, Ref.5). The catalysis proceeds by a double-displacement reaction mechanism with a putative covalent glycosyl-enzyme intermediate, with retention of the anomeric configuration (PubMed:7988708). Produces xylobiose and xylose as the main degradation products (PubMed:19556747).
  Evidence for the pathway: by sequence model
Member: Endo-1,4-beta-xylanase 3, gene xyn3, UniProt A0A024SIB3, EC 3.2.1.8
  Endohydrolysis of (1->4)-beta-D-xylosidic linkages in xylans.
  Location: Secreted
  Function: Glycoside hydrolase involved in the hydrolysis of xylan, a major plant cell wall hemicellulose made up of 1,4-beta-linked D-xylopyranose residues. Catalyzes the endohydrolysis of the main-chain 1,4-beta-glycosidic bonds connecting the xylose subunits yielding various xylooligosaccharides and xylose. Produces xylobiose and xylotriose as the main degradation products.
  Evidence for the pathway: by sequence model
